Ortholog: doublesex- and mab-3-related transcription factor 6
KEGG ortholog K19492
Symbol: DMRT6, DMRTB

## Functional classification
KEGG Orthology (KO) > Brite Hierarchies > Protein families: genetic information processing > Transcription factors
Transcription factors > Eukaryotic type > Other transcription factors > DMRT

## Genes in model organisms
Homo sapiens (human): DMRTB1
Mus musculus (house mouse): Dmrtb1
Rattus norvegicus (rat): Dmrtb1

## References
Bellefroid EJ et al. Expanding roles for the evolutionarily conserved Dmrt sex transcriptional regulators during embryogenesis. Cell Mol Life Sci 70:3829-45 (2013) PMID:23463235
Hong CS et al. The function of Dmrt genes in vertebrate development: it is not just about sex. Dev Biol 310:1-9 (2007) PMID:17720152
